Pathway: chorismate biosynthesis
Organism: Picrophilus torridus (strain ATCC 700027 / DSM 9790 / JCM 10055 / NBRC 100828 / KAW 2/3)

Class: Metabolic intermediate biosynthesis

Member: 3-phosphoshikimate 1-carboxyvinyltransferase, gene aroA (PTO0602), UniProt Q6L1G5, EC 2.5.1.19
  3-phosphoshikimate + phosphoenolpyruvate => 5-O-(1-carboxyvinyl)-3-phosphoshikimate + phosphate [RHEA:21256]
  Location: Cytoplasm
  Evidence for the pathway: by sequence model

Sub-pathway: chorismate from D-erythrose 4-phosphate and phosphoenolpyruvate
Step 2 of 7: 3-dehydroquinate synthase, gene aroB (PTO0599), UniProt Q6L1G8, EC 4.2.3.4
  7-phospho-2-dehydro-3-deoxy-D-arabino-heptonate = 3-dehydroquinate + phosphate [RHEA:21968]
  Cofactors: NAD(+), Co(2+), Zn(2+)
  Location: Cytoplasm
  Function: Catalyzes the conversion of 3-deoxy-D-arabino-heptulosonate 7-phosphate (DAHP) to dehydroquinate (DHQ).
  Evidence for the pathway: by similarity
